Data on one enzyme class from the literature (BRENDA)
Reaction: D-glutamine + H2O = D-glutamate + NH3

Domnas, A.; Cantino, E.C. The behavior of amidohydrolases and L-glutamate in synchronized populations of Blastocladiella emersonii (1965), Phytochemistry, 4, 273-284.
Organisms: Blastocladiella emersonii
Natural substrates and products: D-glutamine + H2O -> D-glutamate + NH3
Specific activity: 0.004 µmol/min/mg (crude cell extract)
Source tissue: cell culture (total activity remains stationary during ontogenesis)
Stability: unstable in frozen cells

Enzyme: EC 3.5.1.35: D-glutaminase.
Class: Hydrolases > Acting on carbon-nitrogen bonds, other than peptide bonds > In linear amides